Ortholog: inositol phosphorylceramide synthase catalytic subunit
KEGG ortholog K22723
Symbol: AUR1
EC: 2.7.1.227

[Functional classification]
- KEGG Orthology (KO) > Not Included in Pathway or Brite > Unclassified: metabolism > Enzymes with EC numbers
- Enzymes > 2. Transferases > 2.7  Transferring phosphorus-containing groups > 2.7.1  Phosphotransferases with an alcohol group as acceptor > 2.7.1.227  inositol phosphorylceramide synthase

[Genes in model organisms]
- Saccharomyces cerevisiae (budding yeast): AUR1
- Schizosaccharomyces pombe (fission yeast): aur1

[Cross-references]
- GO: 0045140 0102770

[References]
- Nagiec MM et al. Sphingolipid synthesis as a target for antifungal drugs. Complementation of the inositol phosphorylceramide synthase defect in a mutant strain of Saccharomyces cerevisiae by the AUR1 gene. J Biol Chem 272:9809-17 (1997) PMID:9092515
- Sato K et al. Kei1: a novel subunit of inositolphosphorylceramide synthase, essential for its enzyme activity and Golgi localization. Mol Biol Cell 20:4444-57 (2009) PMID:19726565
- Heaver SL et al. Characterization of inositol lipid metabolism in gut-associated Bacteroidetes. Nat Microbiol 7:986-1000 (2022) PMID:35725777
